L-methionine biosynthesis via de novo pathway in Coxiella burnetii (strain RSA 493 / Nine Mile phase I)

Class: Amino-acid biosynthesis

Sub-pathway: L-homocysteine from L-cystathionine
Step 1 of 1: Cystathionine beta-lyase, gene metC (CBU_2025), UniProt Q83A83, EC 4.4.1.13
  L,L-cystathionine + H2O = L-homocysteine + pyruvate + NH4(+) [RHEA:13965]
  an S-substituted L-cysteine + H2O = a thiol + pyruvate + NH4(+) [RHEA:18121]
  Cofactors: pyridoxal 5'-phosphate
  Location: Cytoplasm
  Evidence for the pathway: by similarity

Sub-pathway: L-methionine from L-homocysteine (MetE route)
Step 1 of 1: 5-methyltetrahydropteroyltriglutamate--homocysteine methyltransferase, gene metE (CBU_2048), UniProt Q83A62, EC 2.1.1.14
  5-methyltetrahydropteroyltri-L-glutamate + L-homocysteine = tetrahydropteroyltri-L-glutamate + L-methionine [RHEA:21196]
  Cofactors: Zn(2+)
  Evidence for the pathway: by sequence model
